Reaction: 5,7-Dibromoindole-3-carbonitrile + 2,3,5-Tribromoindole <=> Aetokthonotoxin
KEGG reaction R13748

Equation
5,7-Dibromoindole-3-carbonitrile + 2,3,5-Tribromoindole <=> Aetokthonotoxin

Substrate-product pairs
* Aetokthonotoxin / 5,7-Dibromoindole-3-carbonitrile (RC03617)
* Aetokthonotoxin / 2,3,5-Tribromoindole (RC03618)

Pathways
* Biosynthesis of various other secondary metabolites (map00997)
* Metabolic pathways (map01100)
* Biosynthesis of secondary metabolites (map01110)

Modules
* Aetokthonotoxin biosynthesis, tryptophan => aetokthonotoxin (M01073)

Orthologs
* aetokthonotoxin synthase (aetB, K29231)

Comment
* cytochrome P450
* aetokthonotoxin synthase
* unclear reaction

References
* Adak S et al. From Tryptophan to Toxin: Nature's Convergent Biosynthetic Strategy to Aetokthonotoxin. J Am Chem Soc 144:2861-2866 (2022) PMID:35142504
